References for The Capsule Biogenesis/Assembly (CBA) Family (TC 1.B.73)

Bushell, S.R., I.L. Mainprize, M.A. Wear, H. Lou, C. Whitfield, and J.H. Naismith. (2013). Wzi is an outer membrane lectin that underpins group 1 capsule assembly in Escherichia coli. Structure 21: 844-853.
Gudeman, H. and T. Dameron. (1989). Role of Hawaii State Hospital in the care of the seriously disabled mentally ill. Hawaii Med J 48: 67-69.
Rahn, A., K. Beis, J.H. Naismith, and C. Whitfield. (2003). A novel outer membrane protein, Wzi, is involved in surface assembly of the Escherichia coli K30 group 1 capsule. J. Bacteriol. 185: 5882-5890.
Sachdeva, S., N. Kolimi, S.A. Nair, and T. Rathinavelan. (2016). Key diffusion mechanisms involved in regulating bidirectional water permeation across E. coli outer membrane lectin. Sci Rep 6: 28157.